Arrdc3 (MGI:MGI:2145242)
Organism: Mus musculus
Type: Gene Ontology causal activity model

Annotated activities:
- Arrdc3 has beta-3 adrenergic receptor binding [sequence orthology: GO_REF:0000008]
- Arrdc3 acts causally upstream of or within skin development (results in development of skin) [mutant phenotype: PMID 23236378]
- Arrdc3 acts causally upstream of or within negative regulation of heat generation [mutant phenotype: PMID 21982743]
- Arrdc3 acts causally upstream of or within temperature homeostasis [mutant phenotype: PMID 21982743]
- Arrdc3 acts causally upstream of or within positive regulation of ubiquitin-protein transferase activity [sequence orthology: GO_REF:0000008]
- Arrdc3 acts causally upstream of or within fat pad development (results in development of fat pad) [mutant phenotype: PMID 21982743]
- Arrdc3 acts causally upstream of or within negative regulation of locomotion involved in locomotory behavior [mutant phenotype: PMID 21982743]
- Arrdc3 acts causally upstream of or within negative regulation of adenylate cyclase-activating adrenergic receptor signaling pathway [mutant phenotype: PMID 21982743]
Other statements:
- Arrdc3 (located in endosome) [sequence orthology: GO_REF:0000008]
- Arrdc3 (located in plasma membrane) [sequence orthology: GO_REF:0000008]